Protein lipoylation via endogenous pathway in Janthinobacterium sp. (strain Marseille) (Minibacterium massiliensis)

Class: Protein modification

Sub-pathway: protein N(6)-(lipoyl)lysine from octanoyl-[acyl-carrier-protein]
Step 1 of 2: Octanoyltransferase, gene lipB (mma_3251), UniProt A6T344, EC 2.3.1.181
  octanoyl-[ACP] + L-lysyl-[protein] = N(6)-octanoyl-L-lysyl-[protein] + holo-[ACP] + H(+) [RHEA:17665]
  Location: Cytoplasm
  Evidence for the pathway: by sequence model
Step 2 of 2: Lipoyl synthase, gene lipA (mma_3252), UniProt A6T345, EC 2.8.1.8
  [[Fe-S] cluster scaffold protein carrying a second [4Fe-4S](2+) cluster] + N(6)-octanoyl-L-lysyl-[protein] + 2 oxidized [2Fe-2S]-[ferredoxin] + 2 S-adenosyl-L-methionine + 4 H(+) = [[Fe-S] cluster scaffold protein] + N(6)-[(R)-dihydrolipoyl]-L-lysyl-[protein] + 4 Fe(3+) + 2 hydrogen sulfide + 2 5'-deoxyadenosine + 2 L-methionine + 2 reduced [2Fe-2S]-[ferredoxin] [RHEA:16585]
  Cofactors: [4Fe-4S] cluster
  Location: Cytoplasm
  Evidence for the pathway: by sequence model
